A compound

## Properties
- Formula: C15H22O6
- Exact mass: 298.1416
- Mol weight: 298.3316

## Classification
- Natural toxins > Fungal toxins > Mushroom toxins > Terpenoids

The compound described above: Neoilludin A
KEGG compound C19956

## Cross-references
- PubChem: 135626422
- ChEBI: 178344
